Organism: Homo sapiens

Steps in order:

1. Activated FGFR2 binds SHC1
Although a role for SHC1 in FGF signalling has been implicated in many studies, it is not clear that SHC1 interacts directly with the receptor.
Equation: SHC1 p46,p52 [cytosol] + Activated FGFR2 [plasma membrane] => Activated FGFR2:SHC1 [plasma membrane]
Where:
  SHC1 p46,p52 = any of SHC1-3, SHC1-2
  Activated FGFR2 = any of Activated FGFR2b homodimer bound to FGF, Activated FGFR2c homodimer bound to FGF
  Activated FGFR2b homodimer bound to FGF = any of Activated FGFR2b long homodimer, Activated FGFR2b short homodimer bound to FGF
  Activated FGFR2b long homodimer = complex of 2 p-8Y-FGFR2-3, 2 FGFR2b-binding FGFs, HS
  p-8Y-FGFR2-3: with O4'-phospho-L-tyrosine at 467, O4'-phospho-L-tyrosine at 587, O4'-phospho-L-tyrosine at 589, O4'-phospho-L-tyrosine at 657, O4'-phospho-L-tyrosine at 658, O4'-phospho-L-tyrosine at 734, O4'-phospho-L-tyrosine at 770, O4'-phospho-L-tyrosine at 780
  FGFR2b-binding FGFs = any of FGF1, FGF3, FGF7, FGF10, FGF22
  HS = heparan sulfate
  Activated FGFR2b short homodimer bound to FGF = complex of 2 FGFR2b-binding FGFs, 2 p-8Y-FGFR2-18, HS
  p-8Y-FGFR2-18: with O4'-phospho-L-tyrosine at 465, O4'-phospho-L-tyrosine at 585, O4'-phospho-L-tyrosine at 587, O4'-phospho-L-tyrosine at 655, O4'-phospho-L-tyrosine at 656, O4'-phospho-L-tyrosine at 732, O4'-phospho-L-tyrosine at 768, O4'-phospho-L-tyrosine at 777
  Activated FGFR2c homodimer bound to FGF = any of Activated FGFR2c long homodimer, Activated FGFR2c short homodimer bound to FGF
  Activated FGFR2c long homodimer = complex of 2 p-8Y-FGFR2c long, HS, 2 FGFR2c-binding FGFs
  p-8Y-FGFR2c long: with O4'-phospho-L-tyrosine at 466, O4'-phospho-L-tyrosine at 586, O4'-phospho-L-tyrosine at 588, O4'-phospho-L-tyrosine at 656, O4'-phospho-L-tyrosine at 657, O4'-phospho-L-tyrosine at 733, O4'-phospho-L-tyrosine at 769, O4'-phospho-L-tyrosine at 779
  FGFR2c-binding FGFs = any of FGF1, FGF2(143-288), FGF4, FGF5-1, FGF6, FGF8-1, FGF9, FGF16, FGF17-1, FGF18, FGF20, GalNAc-T178-FGF23(25-251)
  GalNAc-T178-FGF23(25-251): with O-(N-acetylamino)galactosyl-L-threonine at 178
  Activated FGFR2c short homodimer bound to FGF = complex of 2 p-8Y-FGFR2-5, HS, 2 FGFR2c-binding FGFs
  p-8Y-FGFR2-5: with O4'-phospho-L-tyrosine at 464, O4'-phospho-L-tyrosine at 584, O4'-phospho-L-tyrosine at 586, O4'-phospho-L-tyrosine at 654, O4'-phospho-L-tyrosine at 655, O4'-phospho-L-tyrosine at 731, O4'-phospho-L-tyrosine at 767, O4'-phospho-L-tyrosine at 777
  Activated FGFR2:SHC1 = complex of SHC1 p46,p52, Activated FGFR2
PMID: 18840094, 9045692, 9480847, 7559490
Follows, from another pathway: Autocatalytic phosphorylation of FGFR2b; Autocatalytic phosphorylation of FGFR2c
Followed by: step 2

2. Activated FGFR2 phosphorylates SHC1
The p46 and p53 isoforms of SHC1 have been shown to be phosphorylated upon FGF stimulation. Three consensus RTK phosphoryation sites are present in SHC1, although phosphorylation of these specific tyrosine residues has not been explicitly demonstrated in response to FGF stimulation. In contrast, the p66 isoform of SHC1 does not appear to undergo FGF-dependent phosphorylation.
Equation: 3 ATP [cytosol] + Activated FGFR2:SHC1 [plasma membrane] => Activated FGFR2:pY-SHC1 [plasma membrane] + 3 ADP [cytosol]
Enzyme or catalyst: Activated FGFR2:SHC1 [plasma membrane], protein tyrosine kinase activity (EC 2.7.10.2)
Where:
  Activated FGFR2:pY-SHC1 = complex of p-SHC1 p46,p52, Activated FGFR2
  p-SHC1 p46,p52 = any of p-Y194,Y195,Y272-SHC1-3, p-Y239,Y240,Y317-SHC1-2
  p-Y194,Y195,Y272-SHC1-3: with O4'-phospho-L-tyrosine at 194, O4'-phospho-L-tyrosine at 195, O4'-phospho-L-tyrosine at 272
  p-Y239,Y240,Y317-SHC1-2: with O4'-phospho-L-tyrosine at 239, O4'-phospho-L-tyrosine at 240, O4'-phospho-L-tyrosine at 317
PMID: 18840094, 9045692, 7559490, 8264585
Followed by: step 3

3. Activated FGFR2:p-SHC1 binds GRB2:SOS1
Phosphorylated SHC1 links FGFR to Grb2 (Klint et al. 1995) leading to the formation of a signaling complex including Shc, Grb2 and Sos. Transformation of NIH 3T3 cells with v-Src produced a strong constitutive association of FGFR1 with Shc, Grb2 and Sos (Curto et al. 1998) suggesting Src involvement. Recruitment of Grb2-Sos links FGFR to the Ras pathway.
Equation: Activated FGFR2:pY-SHC1 [plasma membrane] + GRB2-1:SOS1 [cytosol] => Activated FGFR2:pY-SHC1:GRB2:SOS1 [plasma membrane]
Where:
  GRB2-1:SOS1 = complex of GRB2-1, SOS1
  Activated FGFR2:pY-SHC1:GRB2:SOS1 = complex of GRB2-1:SOS1, Activated FGFR2:pY-SHC1
PMID: 9045692, 9480847, 7559490
Followed by: step 4
Leads on, in another pathway, to: RAS GEFs promote RAS nucleotide exchange

4. Activated FGFR2:p-SHC1:GRB2:SOS1 activates RAS nucleotide exchange
SOS, recruited by GRB2:p-FRS2 to activated FGFR, activates RAS nucleotide exchange from the inactive GDP-bound to the active GTP-bound state.
Equation: p21 RAS:GDP [plasma membrane] + GTP [cytosol] => GDP [cytosol] + p21 RAS:GTP [plasma membrane]
Enzyme or catalyst: Activated FGFR2:pY-SHC1:GRB2:SOS1 [plasma membrane], guanyl-nucleotide exchange factor activity
Where:
  p21 RAS:GDP = complex of GDP, mature p21 RAS
  mature p21 RAS = any of S-Farn-Me-PalmS KRAS4A, S-Farn-Me PalmS NRAS, S-Farn-Me-2xPalmS HRAS, S-Farn-Me KRAS4B
  S-Farn-Me-PalmS KRAS4A: with S-farnesyl-L-cysteine methyl ester at 186, S-palmitoyl-L-cysteine at 180
  S-Farn-Me PalmS NRAS: with S-farnesyl-L-cysteine methyl ester at 186, S-palmitoyl-L-cysteine at 181
  S-Farn-Me-2xPalmS HRAS: with S-farnesyl-L-cysteine methyl ester at 186, S-palmitoyl-L-cysteine at 181, S-palmitoyl-L-cysteine at 184
  S-Farn-Me KRAS4B: with S-farnesyl-L-cysteine methyl ester at 185
  p21 RAS:GTP = complex of GTP, mature p21 RAS
PMID: 8493579

Participating genes (23): FGF1, FGF10, FGF16, FGF17, FGF18, FGF2, FGF20, FGF22, FGF23, FGF3, FGF4, FGF5, FGF6, FGF7, FGF8, FGF9, FGFR2, GRB2, HRAS, KRAS, NRAS, SHC1, SOS1

Name of the pathway: SHC-mediated cascade:FGFR2
Reactome R-HSA-5654699

Part of: Downstream signaling of activated FGFR2

The exact role of SHC1 in FGFR signaling remains unclear. Numerous studies have shown that the p46 and p52 isoforms of SHC1 are phosphorylated in response to FGF stimulation, but direct interaction with the receptor has not been demonstrated. Co-precipitation of p46 and p52 with the FGFR2 IIIc receptor has been reported, but this interaction is thought to be indirect, possibly mediated by SRC. Consistent with this, co-precipitation of SHC1 and FGFR1 IIIc is seen in mammalian cells expressing v-SRC. The p66 isoform of SHC1 has also been co-precipitated with FGFR3, but this occurs independently of receptor stimulation, and the p66 isoform not been shown to undergo FGF-dependent phosphorylation. SHC1 has been shown to associate with GRB2 and SOS1 in response to FGF stimulation, suggesting that the recruitment of SHC1 may contribute to activation of the MAPK cascade downstream of FGFR.
PMID: 18840094, 15863030, 9045692, 9480847, 7559490, 8264585